Fc Epsilon RI–Neuroimmune Interplay in Pruritus Triggered by Particulate Matter in Atopic Dermatitis Patients
Fc Epsilon RI–Neuroimmune Interplay in Pruritus Triggered by Particulate Matter in Atopic Dermatitis Patients. Dina Isaifan, et al. Int J Mol Sci. 2023 Jul;24(14):11851. PMC10380572, F2

Potential Neuroimmune Signaling Pathway in AD Itch. The PM2.5 and PM10 trigger mast cells that express FcERI to bind to IgE. This is followed by activating signaling mediators that end up with histamine degranulation, proinflammatory cytokine production, and eicosanoids release leading to AD pruritus. Abbreviations: PM: particulate matter; IgE: immunoglobulin E; FceRI: high affinity IgE receptor; Syk: spleen tyrosine kinase; LAT: large amino acid transporter 1; Grb2: growth factor receptor-bound protein 2; Ras: rat sarcoma virus protein; Slp-76: Src homology 2 (SH2) domain-containing leukocyte protein; Btk: Bruton’s tyrosine kinase; IP3: inositol triphosphate; DAG: diacylglycerol; Ca++: calcium ions; PKC: protein kinase C; AKT: protein kinase B; Raf-1: rapidly accelerated fibrosarcoma; MKK: mitogen-activated protein kinase kinase; IL: interleukin; TNFα: tumor necrosis factor alpha; LTC: leukotriene C; LTD: leukotriene D; PGD2: prostaglandin D2; JNK: Jun-N terminal kinase; P38 MAPK: mitogen-activated protein kinase; ERK: extracellular signal-regulated kinase; MEK: mitogen-activated protein kinase kinase; DNA: deoxyribonucleic acid.

Text mining of the figure suggests these Homo sapiens genes: LAT, LYN, BTK, GRB2
